EC 3.5.1.84: biuret amidohydrolase (BRENDA)
Reaction: Biuret + H2O = urea-1-carboxylate + NH3
Class: Hydrolases > Acting on carbon-nitrogen bonds, other than peptide bonds > In linear amides
Synonyms: biuret hydrolase, biuret-hydrolyzing enzyme, biuretase, hydrolase, biuret, trzE gene product
KEGG pathways: Microbial metabolism in diverse environments
MetaCyc pathways: cyanuric acid degradation II

Protein:
- Klebsiella pneumoniae, Klebsiella pneumoniae 99, Gordonia rubripertincta, Gordonia rubripertincta DSM 10347 / NRRLB-15444R, Hormodendrum sp., Klebsiella pneumoniae 90, Penicillium spp., Sporothrix schenckii, Rhizobium leguminosarum bv. viciae [Cook 1985, Cook 1987, Cameron 2011]
- strain D, NRRLB-12228 and strain A, NRRLB-12227; Pseudomonas sp. [Cook 1985]
- strain F, NRRLB-12229: produces much more slime than strain D; strain D, NRRLB-12228 and strain A, NRRLB-12227; Pseudomonas sp. [Cook 1987]
- wild-type and mutants; Klebsiella pneumoniae, Klebsiella pneumoniae 99 [Karns 1997]
- biuH (Q1M7F4); Rhizobium leguminosarum bv. viciae [Esquirol 2018]

Natural substrates and products:
- biuret + H2O -> urea + CO2 + NH3 (imidodicarbonic diamide); Pseudomonas sp., Klebsiella pneumoniae, Gordonia rubripertincta, Sporothrix schenckii, Penicillium spp., Hormodendrum sp. [Cook 1985, Karns 1997, Cook 1987]
- biuret + H2O -> urea + CO2 + NH3 (involved in a pathway by which herbicides based on the symmetrical triazine ring, s-triazine, including atrazine, 2-chloro-4-(ethylamino)-6-(isopropylamino)-1,3,5-triazine, are degraded in bacteria); Pseudomonas sp., Klebsiella pneumoniae [Cook 1985, Karns 1997]
- biuret + H2O -> urea + CO2 + NH3 (involved in metabolism of s-triazine ring structure, component of several important herbicides, including atrazine); Pseudomonas sp., Klebsiella pneumoniae [Cook 1985, Karns 1997]
- biuret + H2O -> urea + CO2 + NH3 (second enzyme of degradative pathway of cyanuric acid); Pseudomonas sp., Klebsiella pneumoniae [Cook 1985, Karns 1997]
- biuret + H2O -> urea-1-carboxylate + NH3 (the enzyme is involved in cyanuric acid mineralization); Rhizobium leguminosarum bv. viciae [Esquirol 2018]
- biuret + H2O => allophanic acid + NH3 (the enzyme acts uniquely on biuret physiologically); Rhizobium leguminosarum bv. viciae [Cameron 2011]

Substrates and products:
- (E)-diazene-1,2-dicarboxamide + H2O -> ? (low specific activity); Rhizobium leguminosarum bv. viciae [Cameron 2011]
- 1,1-dimethylurea + H2O -> ? (low specific activity); Rhizobium leguminosarum bv. viciae [Cameron 2011]
- 1-carbamimidoylthiourea + H2O -> ? (low specific activity); Rhizobium leguminosarum bv. viciae [Cameron 2011]
- 1-ethylurea + H2O -> ? (low specific activity); Rhizobium leguminosarum bv. viciae [Cameron 2011]
- 1-formylurea + H2O -> ?; Rhizobium leguminosarum bv. viciae [Cameron 2011]
- 1-formylurea + H2O -> ? (low specific activity); Rhizobium leguminosarum bv. viciae [Cameron 2011]
- 1-hydroxyurea + H2O -> ? (low specific activity); Rhizobium leguminosarum bv. viciae [Cameron 2011]
- 1-methylthiourea + H2O -> ? (low specific activity); Rhizobium leguminosarum bv. viciae [Cameron 2011]
- 1-methylurea + H2O -> ? (low specific activity); Rhizobium leguminosarum bv. viciae [Cameron 2011]
- 1-prop-2-en-1-ylurea + H2O -> ? (low specific activity); Rhizobium leguminosarum bv. viciae [Cameron 2011]
- 2-cyanoacetamide + H2O -> ? (low specific activity); Rhizobium leguminosarum bv. viciae [Cameron 2011]
- 2-methylpropanamide + H2O -> ? (low specific activity); Rhizobium leguminosarum bv. viciae [Cameron 2011]
- 3-oxobutanamide + H2O -> ? (low specific activity); Rhizobium leguminosarum bv. viciae [Cameron 2011]
- acetamide + H2O -> ? (low specific activity); Rhizobium leguminosarum bv. viciae [Cameron 2011]
- biuret + H2O -> urea-1-carboxylate + NH3; Rhizobium leguminosarum bv. viciae [Esquirol 2018]
- butanediamide + H2O -> ? (low specific activity); Rhizobium leguminosarum bv. viciae [Cameron 2011]
- carbamoylcarbamate + H2O -> ? (low specific activity); Rhizobium leguminosarum bv. viciae [Cameron 2011]
- dicarbonimidic diamide + H2O -> ?; Rhizobium leguminosarum bv. viciae [Cameron 2011]
- dicarbonimidic diamide + H2O -> ? (low specific activity); Rhizobium leguminosarum bv. viciae [Cameron 2011]
- dicarbonodithioimidic diamide + H2O -> ? (low specific activity); Rhizobium leguminosarum bv. viciae [Cameron 2011]
- ethanediamide + H2O -> ? (low specific activity); Rhizobium leguminosarum bv. viciae [Cameron 2011]
- ethanethioamide + H2O -> ? (low specific activity); Rhizobium leguminosarum bv. viciae [Cameron 2011]
- ethyl acetate + H2O -> ? (low specific activity); Rhizobium leguminosarum bv. viciae [Cameron 2011]
- ethyl carbamoylcarbamate + H2O -> ? (low specific activity); Rhizobium leguminosarum bv. viciae [Cameron 2011]
- formamide + H2O -> ? (low specific activity); Rhizobium leguminosarum bv. viciae [Cameron 2011]
- hexanediamide + H2O -> ? (low specific activity); Rhizobium leguminosarum bv. viciae [Cameron 2011]
- hydrazinecarbothioamide + H2O -> ? (low specific activity); Rhizobium leguminosarum bv. viciae [Cameron 2011]
- hydrazinecarboxamide + H2O -> ? (low specific activity); Rhizobium leguminosarum bv. viciae [Cameron 2011]
- N-carbamothioylacetamide + H2O -> ? (low specific activity); Rhizobium leguminosarum bv. viciae [Cameron 2011]
- N-carbamoylacetamide + H2O -> ?; Rhizobium leguminosarum bv. viciae [Cameron 2011]
- N-carbamoylacetamide + H2O -> ? (low specific activity); Rhizobium leguminosarum bv. viciae [Cameron 2011]
- N-hydroxydicarbonimidic diamide + H2O -> ? (low specific activity); Rhizobium leguminosarum bv. viciae [Cameron 2011]
- N-nitrodicarbonimidic diamide + H2O -> ? (low specific activity); Rhizobium leguminosarum bv. viciae [Cameron 2011]
- prop-2-enamide + H2O -> ? (low specific activity); Rhizobium leguminosarum bv. viciae [Cameron 2011]
- propanediamide + H2O -> ? (low specific activity); Rhizobium leguminosarum bv. viciae [Cameron 2011]
- sulfuric diamide + H2O -> ? (low specific activity); Rhizobium leguminosarum bv. viciae [Cameron 2011]
- thiourea + H2O -> ? (low specific activity); Rhizobium leguminosarum bv. viciae [Cameron 2011]
- urea + H2O -> ? (low specific activity); Rhizobium leguminosarum bv. viciae [Cameron 2011]

Metals and ions:
- the addition of ZnSO4 or CoSO4 (0.05 mM and 1 mM) to enzyme assays gives only nominal increases in activity. No metal cofactors are detected; Rhizobium leguminosarum bv. viciae [Cameron 2011]

Inhibitors (-):
- DEAE-cellulose (strain D, slow inactivation, inactivation accelerated markedly on addition of dithiothreitol); Pseudomonas sp. [Cook 1985]
- dithiothreitol (strain D, accelerates inactivation by DEAE-cellulose markedly); Pseudomonas sp. [Cook 1985]
- N-ethylmaleimide (more than 90% loss of activity at 0.05 mM; more than 90% loss of activity at 0.5 mM); Rhizobium leguminosarum bv. viciae [Cameron 2011]
- Tris (strain D, inactivation); Pseudomonas sp. [Cook 1985]

KM:
- 0.023 mM for Biuret (in 0.1 M potassium phosphate buffer, pH 8.5, at 22°C); Rhizobium leguminosarum bv. viciae [Cameron 2011]
- 0.048 mM for Biuret (pH 8.5, 28°C, mutant enzyme Q215N); Rhizobium leguminosarum bv. viciae [Esquirol 2018]
- 0.079 mM for Biuret (pH 8.5, 28°C, wild-type enzyme); Rhizobium leguminosarum bv. viciae [Esquirol 2018]
- 0.127 mM for Biuret (pH 8.5, 28°C, mutant enzyme F41W); Rhizobium leguminosarum bv. viciae [Esquirol 2018]
- 0.139 mM for Biuret (pH 8.5, 28°C, mutant enzyme K142A); Rhizobium leguminosarum bv. viciae [Esquirol 2018]
- 0.333 mM for Biuret (pH 8.5, 28°C, mutant enzyme F41L); Rhizobium leguminosarum bv. viciae [Esquirol 2018]
- 0.505 mM for Biuret (pH 8.5, 28°C, mutant enzyme F41A); Rhizobium leguminosarum bv. viciae [Esquirol 2018]
- 0.749 mM for Biuret (pH 8.5, 28°C, mutant enzyme F41Y); Rhizobium leguminosarum bv. viciae [Esquirol 2018]
- 2.073 mM for Biuret (pH 8.5, 28°C, mutant enzyme Q215A); Rhizobium leguminosarum bv. viciae [Esquirol 2018]
- 2.528 mM for Biuret (pH 8.5, 28°C, mutant enzyme Q215E); Rhizobium leguminosarum bv. viciae [Esquirol 2018]

kcat:
- 0.07 s-1 for Biuret (pH 8.5, 28°C, mutant enzyme F41L); Rhizobium leguminosarum bv. viciae [Esquirol 2018]
- 0.07 s-1 for Biuret (pH 8.5, 28°C, mutant enzyme K142A); Rhizobium leguminosarum bv. viciae [Esquirol 2018]
- 0.14 s-1 for Biuret (pH 8.5, 28°C, mutant enzyme F41A); Rhizobium leguminosarum bv. viciae [Esquirol 2018]
- 0.19 s-1 for Biuret (pH 8.5, 28°C, mutant enzyme Q215N); Rhizobium leguminosarum bv. viciae [Esquirol 2018]
- 0.26 s-1 for Biuret (pH 8.5, 28°C, mutant enzyme F41W); Rhizobium leguminosarum bv. viciae [Esquirol 2018]
- 0.29 s-1 for Biuret (pH 8.5, 28°C, mutant enzyme Q215E); Rhizobium leguminosarum bv. viciae [Esquirol 2018]
- 0.74 s-1 for Biuret (pH 8.5, 28°C, mutant enzyme Q215A); Rhizobium leguminosarum bv. viciae [Esquirol 2018]
- 0.81 s-1 for Biuret (pH 8.5, 28°C, mutant enzyme F41Y); Rhizobium leguminosarum bv. viciae [Esquirol 2018]
- 11.9 s-1 for Biuret (pH 8.5, 28°C, wild-type enzyme); Rhizobium leguminosarum bv. viciae [Esquirol 2018]
- 4 s-1 for Biuret (in 0.1 M potassium phosphate buffer, pH 8.5, at 22°C); Rhizobium leguminosarum bv. viciae [Cameron 2011]

kcat/KM:
- 0.115 mM-1 s-1 for Biuret (pH 8.5, 28°C, mutant enzyme Q215E); Rhizobium leguminosarum bv. viciae [Esquirol 2018]
- 0.21 mM-1 s-1 for Biuret (pH 8.5, 28°C, mutant enzyme F41L); Rhizobium leguminosarum bv. viciae [Esquirol 2018]
- 0.277 mM-1 s-1 for Biuret (pH 8.5, 28°C, mutant enzyme F41A); Rhizobium leguminosarum bv. viciae [Esquirol 2018]
- 0.357 mM-1 s-1 for Biuret (pH 8.5, 28°C, mutant enzyme Q215A); Rhizobium leguminosarum bv. viciae [Esquirol 2018]
- 0.504 mM-1 s-1 for Biuret (pH 8.5, 28°C, mutant enzyme K142A); Rhizobium leguminosarum bv. viciae [Esquirol 2018]
- 1.081 mM-1 s-1 for Biuret (pH 8.5, 28°C, mutant enzyme F41Y); Rhizobium leguminosarum bv. viciae [Esquirol 2018]
- 149.742 mM-1 s-1 for Biuret (pH 8.5, 28°C, wild-type enzyme); Rhizobium leguminosarum bv. viciae [Esquirol 2018]
- 170 mM-1 s-1 for Biuret (in 0.1 M potassium phosphate buffer, pH 8.5, at 22°C); Rhizobium leguminosarum bv. viciae [Cameron 2011]
- 2.047 mM-1 s-1 for Biuret (pH 8.5, 28°C, mutant enzyme F41W); Rhizobium leguminosarum bv. viciae [Esquirol 2018]
- 3.958 mM-1 s-1 for Biuret (pH 8.5, 28°C, mutant enzyme Q215N); Rhizobium leguminosarum bv. viciae [Esquirol 2018]

Specific activity:
- 0.02 µmol/min/mg (below 0.02 micromol/min/mg, using (E)-diazene-1,2-dicarboxamide as substrate, in 0.1 M potassium phosphate buffer, pH 8.5, at 22°C); Rhizobium leguminosarum bv. viciae [Cameron 2011]
- 0.02 µmol/min/mg (below 0.02 micromol/min/mg, using 1,1-dimethylurea as substrate, in 0.1 M potassium phosphate buffer, pH 8.5, at 22°C); Rhizobium leguminosarum bv. viciae [Cameron 2011]
- 0.02 µmol/min/mg (below 0.02 micromol/min/mg, using 1-carbamimidoylthiourea as substrate, in 0.1 M potassium phosphate buffer, pH 8.5, at 22°C); Rhizobium leguminosarum bv. viciae [Cameron 2011]
- 0.02 µmol/min/mg (below 0.02 micromol/min/mg, using 1-ethylurea as substrate, in 0.1 M potassium phosphate buffer, pH 8.5, at 22°C); Rhizobium leguminosarum bv. viciae [Cameron 2011]
- 0.02 µmol/min/mg (below 0.02 micromol/min/mg, using 1-hydroxyurea as substrate, in 0.1 M potassium phosphate buffer, pH 8.5, at 22°C); Rhizobium leguminosarum bv. viciae [Cameron 2011]
- 0.02 µmol/min/mg (below 0.02 micromol/min/mg, using 1-methylthiourea as substrate, in 0.1 M potassium phosphate buffer, pH 8.5, at 22°C); Rhizobium leguminosarum bv. viciae [Cameron 2011]
- 0.02 µmol/min/mg (below 0.02 micromol/min/mg, using 1-methylurea as substrate, in 0.1 M potassium phosphate buffer, pH 8.5, at 22°C); Rhizobium leguminosarum bv. viciae [Cameron 2011]
- 0.02 µmol/min/mg (below 0.02 micromol/min/mg, using 1-prop-2-en-1-ylurea as substrate, in 0.1 M potassium phosphate buffer, pH 8.5, at 22°C); Rhizobium leguminosarum bv. viciae [Cameron 2011]
- 0.02 µmol/min/mg (below 0.02 micromol/min/mg, using 2-cyanoacetamide as substrate, in 0.1 M potassium phosphate buffer, pH 8.5, at 22°C); Rhizobium leguminosarum bv. viciae [Cameron 2011]
- 0.02 µmol/min/mg (below 0.02 micromol/min/mg, using 2-methylpropanamide as substrate, in 0.1 M potassium phosphate buffer, pH 8.5, at 22°C); Rhizobium leguminosarum bv. viciae [Cameron 2011]
- 0.02 µmol/min/mg (below 0.02 micromol/min/mg, using 3-oxobutanamide as substrate, in 0.1 M potassium phosphate buffer, pH 8.5, at 22°C); Rhizobium leguminosarum bv. viciae [Cameron 2011]
- 0.02 µmol/min/mg (below 0.02 micromol/min/mg, using N-carbamothioylacetamide as substrate, in 0.1 M potassium phosphate buffer, pH 8.5, at 22°C); Rhizobium leguminosarum bv. viciae [Cameron 2011]
- 0.02 µmol/min/mg (below 0.02 micromol/min/mg, using N-hydroxydicarbonimidic diamide as substrate, in 0.1 M potassium phosphate buffer, pH 8.5, at 22°C); Rhizobium leguminosarum bv. viciae [Cameron 2011]
- 0.02 µmol/min/mg (below 0.02 micromol/min/mg, using N-nitrodicarbonimidic diamide as substrate, in 0.1 M potassium phosphate buffer, pH 8.5, at 22°C); Rhizobium leguminosarum bv. viciae [Cameron 2011]
- 0.02 µmol/min/mg (below 0.02 micromol/min/mg, using acetamide as substrate, in 0.1 M potassium phosphate buffer, pH 8.5, at 22°C); Rhizobium leguminosarum bv. viciae [Cameron 2011]
- 0.02 µmol/min/mg (below 0.02 micromol/min/mg, using butanediamide as substrate, in 0.1 M potassium phosphate buffer, pH 8.5, at 22°C); Rhizobium leguminosarum bv. viciae [Cameron 2011]
- 0.02 µmol/min/mg (below 0.02 micromol/min/mg, using carbamoylcarbamate as substrate, in 0.1 M potassium phosphate buffer, pH 8.5, at 22°C); Rhizobium leguminosarum bv. viciae [Cameron 2011]
- 0.02 µmol/min/mg (below 0.02 micromol/min/mg, using dicarbonodithioimidic diamide as substrate, in 0.1 M potassium phosphate buffer, pH 8.5, at 22°C); Rhizobium leguminosarum bv. viciae [Cameron 2011]
- 0.02 µmol/min/mg (below 0.02 micromol/min/mg, using ethanediamide as substrate, in 0.1 M potassium phosphate buffer, pH 8.5, at 22°C); Rhizobium leguminosarum bv. viciae [Cameron 2011]
- 0.02 µmol/min/mg (below 0.02 micromol/min/mg, using ethanethioamide as substrate, in 0.1 M potassium phosphate buffer, pH 8.5, at 22°C); Rhizobium leguminosarum bv. viciae [Cameron 2011]
- 0.02 µmol/min/mg (below 0.02 micromol/min/mg, using ethyl acetate as substrate, in 0.1 M potassium phosphate buffer, pH 8.5, at 22°C); Rhizobium leguminosarum bv. viciae [Cameron 2011]
- 0.02 µmol/min/mg (below 0.02 micromol/min/mg, using ethyl carbamoylcarbamate as substrate, in 0.1 M potassium phosphate buffer, pH 8.5, at 22°C); Rhizobium leguminosarum bv. viciae [Cameron 2011]
- 0.02 µmol/min/mg (below 0.02 micromol/min/mg, using formamide as substrate, in 0.1 M potassium phosphate buffer, pH 8.5, at 22°C); Rhizobium leguminosarum bv. viciae [Cameron 2011]
- 0.02 µmol/min/mg (below 0.02 micromol/min/mg, using hexanediamide as substrate, in 0.1 M potassium phosphate buffer, pH 8.5, at 22°C); Rhizobium leguminosarum bv. viciae [Cameron 2011]
- 0.02 µmol/min/mg (below 0.02 micromol/min/mg, using hydrazinecarbothioamide as substrate, in 0.1 M potassium phosphate buffer, pH 8.5, at 22°C); Rhizobium leguminosarum bv. viciae [Cameron 2011]
- 0.02 µmol/min/mg (below 0.02 micromol/min/mg, using hydrazinecarboxamide as substrate, in 0.1 M potassium phosphate buffer, pH 8.5, at 22°C); Rhizobium leguminosarum bv. viciae [Cameron 2011]
- 0.02 µmol/min/mg (below 0.02 micromol/min/mg, using prop-2-enamide as substrate, in 0.1 M potassium phosphate buffer, pH 8.5, at 22°C); Rhizobium leguminosarum bv. viciae [Cameron 2011]
- 0.02 µmol/min/mg (below 0.02 micromol/min/mg, using propanediamide as substrate, in 0.1 M potassium phosphate buffer, pH 8.5, at 22°C); Rhizobium leguminosarum bv. viciae [Cameron 2011]
- 0.02 µmol/min/mg (below 0.02 micromol/min/mg, using sulfuric diamide as substrate, in 0.1 M potassium phosphate buffer, pH 8.5, at 22°C); Rhizobium leguminosarum bv. viciae [Cameron 2011]
- 0.02 µmol/min/mg (below 0.02 micromol/min/mg, using thiourea as substrate, in 0.1 M potassium phosphate buffer, pH 8.5, at 22°C); Rhizobium leguminosarum bv. viciae [Cameron 2011]
- 0.02 µmol/min/mg (below 0.02 micromol/min/mg, using urea as substrate, in 0.1 M potassium phosphate buffer, pH 8.5, at 22°C); Rhizobium leguminosarum bv. viciae [Cameron 2011]
- 0.04 µmol/min/mg (using N-carbamoylacetamide as substrate, in 0.1 M potassium phosphate buffer, pH 8.5, at 22°C); Rhizobium leguminosarum bv. viciae [Cameron 2011]
- 0.17 µmol/min/mg (using 1-formylurea as substrate, in 0.1 M potassium phosphate buffer, pH 8.5, at 22°C); Rhizobium leguminosarum bv. viciae [Cameron 2011]
- 6.08 µmol/min/mg (using dicarbonimidic diamide as substrate, in 0.1 M potassium phosphate buffer, pH 8.5, at 22°C); Rhizobium leguminosarum bv. viciae [Cameron 2011]
- 8.9 µmol/min/mg (using biuret as substrate, in 0.1 M potassium phosphate buffer, pH 8.5, at 22°C); Rhizobium leguminosarum bv. viciae [Cameron 2011]

Function:
- metabolism (the enzyme is involved in cyanuric acid mineralization); Rhizobium leguminosarum bv. viciae [Esquirol 2018]

Variants:
- C175S (the mutant enzyme binds biuret but is non-catalytic. The structure of the inactive C175S mutant enzyme with substrate bound in the active site reveals that an active site cysteine (Cys175), aspartic acid (Asp36) and lysine (Lys142) form a catalytic triad, which is consistent with biochemical studies of enzyme variants); Rhizobium leguminosarum bv. viciae [Esquirol 2018]
- F41A (kcat/Km for buiret is 540fold lower than the wild-type value); Rhizobium leguminosarum bv. viciae [Esquirol 2018]
- F41L (kcat/Km for buiret is 713fold lower than the wild-type value); Rhizobium leguminosarum bv. viciae [Esquirol 2018]
- F41W (kcat/Km for buiret is 73fold lower than the wild-type value); Rhizobium leguminosarum bv. viciae [Esquirol 2018]
- F41Y (kcat/Km for buiret is 139fold lower than the wild-type value); Rhizobium leguminosarum bv. viciae [Esquirol 2018]
- K142A (kcat/Km for buiret is 297fold lower than the wild-type value); Rhizobium leguminosarum bv. viciae [Esquirol 2018]
- Q215A (kcat/Km for buiret is 419fold lower than the wild-type value); Rhizobium leguminosarum bv. viciae [Esquirol 2018]
- Q215E (kcat/Km for buiret is 1302fold lower than the wild-type value); Rhizobium leguminosarum bv. viciae [Esquirol 2018]
- Q215N (kcat/Km for buiret is 38fold lower than the wild-type value); Rhizobium leguminosarum bv. viciae [Esquirol 2018]

Subunits:
- x * 27121, calculated from amino acid sequence; Rhizobium leguminosarum bv. viciae [Cameron 2011]

Molecular weight:
- 27121 Da (x * 27121, calculated from amino acid sequence); Rhizobium leguminosarum bv. viciae [Cameron 2011]

pH optimum:
- 8.5; Rhizobium leguminosarum bv. viciae [Cameron 2011]

pH range:
- strain D, essentially inactive at pH 9.5; Pseudomonas sp. [Cook 1985]
- 4.5-11 (about 50% activity at pH 4.5 and pH 11.0); Rhizobium leguminosarum bv. viciae [Cameron 2011]

pI:
- 5.7 (calculated from amino acid sequence); Rhizobium leguminosarum bv. viciae [Cameron 2011]

Stability:
- potassium phosphate buffer yields optimal catalytic rates; Rhizobium leguminosarum bv. viciae [Cameron 2011]
- strain D, bovine serum albumin, large amounts, stabilizes, rapid loss of activity can be decreased to 25% with large amounts of bovine serum albumin; Pseudomonas sp. [Cook 1985]
- strain D, dithiothreitol, 10 mM, stabilizes, rapid loss of activity can be decreased to 25% with 10 mM dithiothreitol; Pseudomonas sp. [Cook 1985]
- strain D, enzyme very labile during purification; Pseudomonas sp. [Cook 1985]
- strain D, enzyme very labile, complete loss of activity in a few hours; Pseudomonas sp. [Cook 1985]
- strain D, glycerol, 1.5 M, stabilizes, rapid loss of activity can be decreased to 25% with 1.5 M glycerol; Pseudomonas sp. [Cook 1985]

Storage:
- strain D, rapid complete loss of activity in a few hours; Pseudomonas sp. [Cook 1985]

Crystal structure:
- crystals suitable for X-ray analysis are grown using a combination of seeding, in situ proteolysis, formulation variation and additive screening. Structures of the enzyme, the enzyme with bound inhibitor and variants of the enzyme; Rhizobium leguminosarum bv. viciae [Esquirol 2018]

Cloning:
- expressed in Escherichia coli DH5alpha cells; Rhizobium leguminosarum bv. viciae [Cameron 2011]
- expression in Escherichia coli; Rhizobium leguminosarum bv. viciae [Esquirol 2018]
- strain 99, cloning large conjugal plasmid pPDL12, carrying the genes encoding the s-triazine degradation pathway, including the trzE gene encoding biuret amidohydrolase in Klebsiella planticola ATCC 33531, expression in Klebsiella planticola ATCC 33531; Klebsiella pneumoniae [Karns 1997]

Purification:
- nickel affinity column chromatography; Rhizobium leguminosarum bv. viciae [Cameron 2011]
- partial, strain D, NRRLB-12228, enzyme very labile during purification; Pseudomonas sp. [Cook 1985]

Application:
- agriculture (one step in the mineralization of s-triazine compounds, extensive used as herbicides or pesticides in agriculture worldwide, and hence in their complete removal from environment); Klebsiella pneumoniae, Pseudomonas sp. [Karns 1997, Cook 1987]

Names used:
- BiuH; Rhizobium leguminosarum bv. viciae [Esquirol 2018]
- biuret hydrolase; Rhizobium leguminosarum bv. viciae [Cameron 2011]

References:
[Cook 1985] Cook, A.M.; Beilstein, P.; Grossenbacher, H.; Hutter, R. Ring cleavage and degradative pathway of cyanuric acid in bacteria (1985), Biochem. J., 231, 25-30.
[Karns 1997] Karns, J.S.; Eaton, R.W. Genes encoding s-triazine degradation are plasmid-borne in Klebsiella pneumoniae strain 99 (1997), J. Agric. Food Chem., 45, 1017-1022.
[Cook 1987] Cook, A.M. Biodegradation of s-triazine xenobiotics (1987), FEMS Microbiol. Rev., 46, 93-116.
[Cameron 2011] Cameron, S.; Durchschein, K.; Richman, J.; Sadowsky, M.; Wackett, L. New family of biuret hydrolases involved in s-triazine ring metabolism (2011), ACS Catal., 1, 1075-1082.
[Esquirol 2018] Esquirol, L.; Peat, T.S.; Wilding, M.; Lucent, D.; French, N.G.; Hartley, C.J.; Newman, J.; Scott, C. Structural and biochemical characterization of the biuret hydrolase (BiuH) from the cyanuric acid catabolism pathway of Rhizobium leguminasorum bv. viciae 3841 (2018), PLoS One, 13, e0192736 .